Category: Tanycytes
Organism: Homo sapiens
Source: PanglaoDB, cell type

Members (27):
ADM, CACNA2D2, CCN2, COL23A1, COL25A1, CRYM, DIO2, DRD2, FRZB, GPR50, IGFBP5, LHX2, MEST, O55186, PENK, PRDX6, PTN, Q6DFV6, RAX, RGCC, RGS7BP, SCN7A, SLC16A2, SLC17A8, SPRR1A, TGFB2, VCAN